Organism: Rattus norvegicus
Source: PhosphoSitePlus regulatory sites

Modified sites with a known effect (1):
- Y784 phosphorylation: DTGENPIyKSAVTTV | domain Integrin_b_cyt | process: cell differentiation, induced; transcription, induced | PMID 37650330

Protein: Itgb1 (integrin subunit beta 1)
Protein type: Cell adhesion; Cell surface; Membrane protein, integral; Motility/polarity/chemotaxis; Receptor, misc.
UniProt: P49134
